Reactions of EC class 4.8.1 outside named pathways (BKMS-react)

1. an aliphatic aldoxime = an aliphatic nitrile + H2O
   enzyme: aliphatic aldoxime dehydratase (EC 4.8.1.2)
   note: natural substrates
   ids: KEGG R02827; MetaCyc 4.99.1.5-RXN; BRENDA BR48368,BS368587
2. 5-nitro-1,2-benzoxazole = 2-hydroxy-5-nitrobenzonitrile
   enzyme: aliphatic aldoxime dehydratase (EC 4.8.1.2)
   note: natural substrates
   ids: MetaCyc RXN0-7143; BRENDA BS444823
3. (E/Z)-n-butyraldoxime = n-butyronitrile + H2O
   enzyme: aliphatic aldoxime dehydratase (EC 4.8.1.2); phenylacetaldoxime dehydratase (EC 4.8.1.4)
   note: natural substrates
   ids: SABIO-RK 6760; BRENDA BS368588
4. N-(sulfonatooxy)prop-2-enimidothioate = 2-(thiiran-2-yl)acetonitrile + sulfate
   enzyme:  (EC 4.8.1.f);  (EC 4.8.1.h)
   note: natural substrates
   ids: MetaCyc RXN-18221
5. 4-(methylsulfanyl)-N-(sulfonatooxy)butanimidothioate = 5-(methylsulfanyl)pentanenitrile + sulfate + sulfur(0) + H+
   enzyme:  (EC 4.8.1.e)
   note: natural substrates
   ids: MetaCyc RXN-18223
6. N-(sulfonatooxy)prop-2-enimidothioate = but-3-enenitrile + sulfate + sulfur(0)
   enzyme:  (EC 4.8.1.e)
   note: natural substrates
   ids: MetaCyc RXN-18225
7. 2-phenyl-N-(sulfonatooxy)ethanimidothioate = 3-phenylpropionitrile + sulfate + sulfur(0) + H+
   enzyme:  (EC 4.8.1.e)
   note: natural substrates
   ids: MetaCyc RXN-18228
8. N-(sulfonatooxy)prop-2-enimidothioate = allyl thiocyanate + sulfate
   enzyme:  (EC 4.8.1.h)
   note: natural substrates
   ids: MetaCyc RXN-22692
9. (E)-phenylacetaldehyde oxime = phenylacetonitrile + H2O
   enzyme: phenylacetaldoxime dehydratase (EC 4.8.1.4)
   note: natural substrates
   ids: BRENDA BS460050
10. (E/Z)-isocapronaldoxime = isocaprononitrile + H2O
   enzyme: aliphatic aldoxime dehydratase (EC 4.8.1.2); phenylacetaldoxime dehydratase (EC 4.8.1.4)
   note: natural substrates
   ids: BRENDA BS368599